# NME8
Organism: Homo sapiens
Identifier: Q8N427
Protein name: Protein NME8

Regulation collected from pathway and interaction resources:
AR (Androgen receptor) regulates transcription of NME8 [HTRIdb; PMID 20610535]
E2F4 (Transcription factor E2F4) regulates transcription of NME8 [HTRIdb; PMID 17531812]

Intercellular roles and location: intracellular